# Adenosine (made or released through SLC29A2+NT5E)
Organism: Homo sapiens

Receptors in cell-cell communication lists:
1. ADORA1 (Adenosine receptor A1): listed by CellPhoneDB v5; Signaling by Adenosine; ligand-receptor
2. ADORA2A (Adenosine receptor A2a): listed by CellPhoneDB v5; Signaling by Adenosine; ligand-receptor
3. ADORA2B (Adenosine receptor A2b): listed by CellPhoneDB v5; Signaling by Adenosine; ligand-receptor
4. ADORA3 (Adenosine receptor A3): listed by CellPhoneDB v5; Signaling by Adenosine; ligand-receptor